Caption: Biosynthetic pathway engineering for PPT production from 2,3-oxidosqualene. Three P. ginseng-derived genes (PgDDS, CYP716A47, and CYP716A53v2) are necessary for production of PPT in tobacco. PgDDS converts 2,3-oxidosqualene to a triterpene (DD). The triterpene subsequently undergoes hydroxylation by CYP716A47 to produce PPD, and PPD undergoes further hydroxylation into PPT by CYP716A53v2.
Paper: Production of ginsenoside aglycone (protopanaxatriol) and male sterility of transgenic tobacco co-overexpressing three Panax ginseng genes: PgDDS, CYP716A47, and CYP716A53v2. Yu Shin Gwak, et al. J Ginseng Res. 2019 Apr;43(2):261-271. PMC6437448, F1
Pathway figure: Biosynthetic pathway engineering for PPT production from 2,3-oxidosqualene
